Pathway figure: Wnt/Beta-Catenin signaling pathway-mediated therapy resistance in CSCs
Paper: Targeting cancer stem cells for reversing therapy resistance: mechanism, signaling, and prospective agents. He-Ming Zhou, et al. Signal Transduct Target Ther. 2021;6:62. PMC7884707, Fig. 4
Text mining of the figure suggests these Homo sapiens genes: CTNNB1, SMOC2, CDH1, MARK2, APC, GSK3B, CD44, PTK2, ID1, SOX8, BCL9, LRP6, LRP5

Caption: Wnt/β-Catenin signaling pathway-mediated therapy resistance in CSCs. In the absence of Wnt signaling, β-catenin is bound to the Axin complex, which contains APC and GSK3β and is, phosphorylated, leading to ubiquitination and proteasomal degradation through the β-Trcp pathway. In the presence of Wnt signaling, the binding of LRP5/6 and FZD inhibits the activity of the Axin complex and the phosphorylation of β-catenin, allowing β-catenin to enter the nucleus, and then bind to TEF/TCF to form a complex, which then recruits cofactors to initiate downstream gene expression. Several proteins (CDH1, SMOC2, SOX8, PAF, PTK2, CD44 and ID1) along with miR-708-5p regulate Sorafenib resistance, Differential therapy resistance, Cisplatin resistance, Paclitaxel resistance and Castration resistance
